Pathway: prostaglandin biosynthesis
Organism: Ovis aries (Sheep)

Class: Lipid metabolism

Member: Prostaglandin G/H synthase 1, gene PTGS1, UniProt P05979, EC 1.14.99.1
  (5Z,8Z,11Z,14Z)-eicosatetraenoate + AH2 + 2 O2 => prostaglandin H2 + A + H2O [RHEA:23728] PMID:7947975
  (5Z,8Z,11Z,14Z)-eicosatetraenoate + 2 O2 => prostaglandin G2 [RHEA:42596] PMID:7947975
  prostaglandin G2 + AH2 => prostaglandin H2 + A + H2O [RHEA:42600] PMID:7947975
  (9Z,12Z)-octadecadienoate + AH2 + O2 => (9R)-hydroxy-(10E,12Z)-octadecadienoate + A + H2O [RHEA:75447] PMID:9448728
  (9Z,12Z)-octadecadienoate + AH2 + O2 => (9S)-hydroxy-(10E,12Z)-octadecadienoate + A + H2O [RHEA:75459] PMID:9448728
  (9Z,12Z)-octadecadienoate + AH2 + O2 => (13S)-hydroxy-(9Z,11E)-octadecadienoate + A + H2O [RHEA:75451] PMID:9448728
  (9Z,12Z)-octadecadienoate + AH2 + O2 => (13R)-hydroxy-(9Z,11E)-octadecadienoate + A + H2O [RHEA:75455] PMID:9448728
  Cofactors: heme b
  Regulation: The cyclooxygenase activity is inhibited by nonsteroidal anti-inflammatory drugs (NSAIDs) including ibuprofen, flurbiprofen, ketoprofen, naproxen, flurbiprofen, anirolac, fenclofenac and diclofenac.
  Location: Endoplasmic reticulum membrane; Multi-pass membrane protein. Microsome membrane; Multi-pass membrane protein
  Evidence for the pathway: experimental (PMID:7947975)
Member: Prostaglandin G/H synthase 2, gene PTGS2, UniProt P79208, EC 1.14.99.1
  (5Z,8Z,11Z,14Z)-eicosatetraenoate + AH2 + 2 O2 => prostaglandin H2 + A + H2O [RHEA:23728] PMID:10438452
  (5Z,8Z,11Z,14Z)-eicosatetraenoate + 2 O2 => prostaglandin G2 [RHEA:42596] PMID:10438452
  prostaglandin G2 + AH2 => prostaglandin H2 + A + H2O [RHEA:42600] PMID:10438452
  (5Z,8Z,11Z,14Z,17Z)-eicosapentaenoate + 2 O2 => prostaglandin G3 [RHEA:50444]
  prostaglandin G3 + AH2 => prostaglandin H3 + A + H2O [RHEA:50448]
  (8Z,11Z,14Z)-eicosatrienoate + 2 O2 => prostaglandin G1 [RHEA:50424]
  prostaglandin G1 + AH2 => prostaglandin H1 + A + H2O [RHEA:50432]
  2-(5Z,8Z,11Z,14Z)-eicosatetraenoyl-sn-glycero-3-phosphoethanolamine + 2 O2 => 2-(prostaglandin G2)-sn-glycero-3-phosphoethanolamine [RHEA:54204]
  2-(prostaglandin G2)-sn-glycero-3-phosphoethanolamine + AH2 => 2-(prostaglandin H2)-sn-glycero-3-phosphoethanolamine + A + H2O [RHEA:54208]
  2-(5Z,8Z,11Z,14Z)-eicosatetraenoyl-sn-glycero-3-phosphocholine + 2 O2 => 2-(prostaglandin G2)-sn-glycero-3-phosphocholine [RHEA:54212]
  2-(prostaglandin G2)-sn-glycero-3-phosphocholine + AH2 => 2-(prostaglandin H2)-sn-glycero-3-phosphocholine + A + H2O [RHEA:54216]
  (15S)-hydroperoxy-(5Z,8Z,11Z,13E)-eicosatetraenoate + AH2 => (15S)-hydroxy-(5Z,8Z,11Z,13E)-eicosatetraenoate + A + H2O [RHEA:48856]
  2-(5Z,8Z,11Z,14Z)-eicosatetraenoyl-sn-glycero-3-phosphocholine + AH2 + O2 => 2-[(15S)-hydroxy-(5Z,8Z,11Z,13E)-eicosatetraenoyl]-sn-glycero-3-phosphocholine + A + H2O [RHEA:53684]
  2-(5Z,8Z,11Z,14Z)-eicosatetraenoyl-sn-glycero-3-phosphocholine + AH2 + O2 => 2-[(15R)-hydroxy-(5Z,8Z,11Z,13E)-eicosatetraenoyl]-sn-glycero-3-phosphocholine + A + H2O [RHEA:53680]
  2-(5Z,8Z,11Z,14Z)-eicosatetraenoyl-sn-glycero-3-phosphocholine + AH2 + O2 => 2-[(11R)-hydroxy-(5Z,8Z,12E,14Z)-eicosatetraenoyl]-sn-glycero-3-phosphocholine + A + H2O [RHEA:53676]
  (9Z,12Z)-octadecadienoate + AH2 + O2 => 9-hydroxy-(10E,12Z)-octadecadienoate + A + H2O [RHEA:50864] PMID:9448728
  (9Z,12Z)-octadecadienoate + AH2 + O2 => (9R)-hydroxy-(10E,12Z)-octadecadienoate + A + H2O [RHEA:75447] PMID:9448728
  (9Z,12Z)-octadecadienoate + AH2 + O2 => (9S)-hydroxy-(10E,12Z)-octadecadienoate + A + H2O [RHEA:75459] PMID:9448728
  (9Z,12Z)-octadecadienoate + AH2 + O2 => (13S)-hydroxy-(9Z,11E)-octadecadienoate + A + H2O [RHEA:75451] PMID:9448728
  (9Z,12Z)-octadecadienoate + AH2 + O2 => (13R)-hydroxy-(9Z,11E)-octadecadienoate + A + H2O [RHEA:75455] PMID:9448728
  (9Z,12Z)-octadecadienoate + AH2 + O2 => 13-hydroxy-(9Z,11E)-octadecadienoate + A + H2O [RHEA:50860]
  (5Z,8Z,11Z,14Z)-eicosatetraenoate + AH2 + O2 => (15R)-hydroxy-(5Z,8Z,11Z,13E)-eicosatetraenoate + A + H2O [RHEA:50856]
  (5Z,8Z,11Z,14Z)-eicosatetraenoate + AH2 + O2 => (11R)-hydroxy-(5Z,8Z,12E,14Z)-eicosatetraenoate + A + H2O [RHEA:50852]
  (5Z,8Z,11Z,14Z,17Z)-eicosapentaenoate + AH2 + O2 => (11R)-hydroxy-(5Z,8Z,12E,14Z,17Z)-eicosapentaenoate + A + H2O [RHEA:50848]
  (5Z,8Z,11Z,14Z,17Z)-eicosapentaenoate + AH2 + O2 => (18S)-hydroxy-(5Z,8Z,11Z,14Z,16E)-eicosapentaenoate + A + H2O [RHEA:50200]
  (5Z,8Z,11Z,14Z,17Z)-eicosapentaenoate + AH2 + O2 => (18R)-hydroxy-(5Z,8Z,11Z,14Z,16E)-eicosapentaenoate + A + H2O [RHEA:48836]
  (5Z,8Z,11Z,14Z,17Z)-eicosapentaenoate + AH2 + O2 => (15R)-hydroxy-(5Z,8Z,11Z,13E,17Z)-eicosapentaenoate + A + H2O [RHEA:48840]
  (5Z,8Z,11Z,14Z,17Z)-eicosapentaenoate + AH2 + O2 => (15S)-hydroxy-(5Z,8Z,11Z,13E,17Z)-eicosapentaenoate + A + H2O [RHEA:50196]
  (7Z,10Z,13Z,16Z,19Z)-docosapentaenoate + AH2 + O2 => 13R-hydroxy-(7Z,10Z,14E,16Z,19Z)-docosapentaenoate + A + H2O [RHEA:48852]
  (4Z,7Z,10Z,13Z,16Z,19Z)-docosahexaenoate + AH2 + O2 => 13-hydroxy-(4Z,7Z,10Z,14E,16Z,19Z)-docosahexaenoate + A + H2O [RHEA:48820]
  (5S)-hydroxy-(6E,8Z,11Z,14Z)-eicosatetraenoate + AH2 + O2 => (5S,15R)-dihydroxy-(6E,8Z,11Z,13E)-eicosatetraenoate + A + H2O [RHEA:48812]
  (4Z,7Z,10Z,13Z,16Z,19Z)-docosahexaenoate + AH2 + O2 => 17R-hydroxy-(4Z,7Z,10Z,13Z,15E,19Z)-docosahexaenoate + A + H2O [RHEA:48816]
  (5S)-hydroxy-(6E,8Z,11Z,14Z)-eicosatetraenoate + AH2 + O2 => (5S,15S)-dihydroxy-(6E,8Z,11Z,13E)-eicosatetraenoate + A + H2O [RHEA:48808]
  (5S)-hydroxy-(6E,8Z,11Z,14Z)-eicosatetraenoate + AH2 + O2 => (5S,11R)-dihydroxy-(6E,8Z,12E,14Z)-eicosatetraenoate + A + H2O [RHEA:48804]
  2-(5Z,8Z,11Z,14Z-eicosatetraenoyl)-glycerol + 2 O2 => 2-glyceryl-prostaglandin G2 [RHEA:45288]
  2-glyceryl-prostaglandin G2 + AH2 => 2-glyceryl-prostaglandin H2 + A + H2O [RHEA:45292]
  (5Z,8Z,11Z,14Z)-eicosatetraenoate + O2 => (15R)-hydroperoxy-(5Z,8Z,11Z,13E)-eicosatetraenoate [RHEA:42284]
  (5Z,8Z,11Z,14Z)-eicosatetraenoate + O2 => 11R-hydroperoxy-(5Z,8Z,12E,14Z)-eicosatetraenoate [RHEA:42280]
  Cofactors: heme b
  Location: Microsome membrane; Peripheral membrane protein. Endoplasmic reticulum membrane; Peripheral membrane protein. Nucleus inner membrane; Peripheral membrane protein. Nucleus outer membrane; Peripheral membrane protein
  Function: Dual cyclooxygenase and peroxidase in the biosynthesis pathway of prostanoids, a class of C20 oxylipins mainly derived from arachidonate ((5Z,8Z,11Z,14Z)-eicosatetraenoate, AA, C20:4(n-6)), with a particular role in the inflammatory response (PubMed:10438452, PubMed:9448728). The cyclooxygenase activity oxygenates AA to the hydroperoxy endoperoxide prostaglandin G2 (PGG2), and the peroxidase activity reduces PGG2 to the hydroxy endoperoxide prostaglandin H2 (PGH2), the precursor of all 2-series prostaglandins and thromboxanes (PubMed:10438452). This complex transformation is initiated by abstraction of hydrogen at carbon 13 (with S-stereochemistry), followed by insertion of molecular O2 to form the endoperoxide bridge between carbon 9 and 11 that defines prostaglandins. The insertion of a second molecule of O2 (bis-oxygenase activity) yields a hydroperoxy group in PGG2 that is then reduced to PGH2 by two electrons (By similarity). Similarly catalyzes successive cyclooxygenation and peroxidation of dihomo-gamma-linoleate (DGLA, C20:3(n-6)) and eicosapentaenoate (EPA, C20:5(n-3)) to corresponding PGH1 and PGH3, the precursors of 1- and 3-series prostaglandins (By similarity). In an alternative pathway of prostanoid biosynthesis, converts 2-arachidonoyl lysophospholipids to prostanoid lysophospholipids, which are then hydrolyzed by intracellular phospholipases to release free prostanoids (By similarity). Metabolizes 2-arachidonoyl glycerol yielding the glyceryl ester of PGH2, a process that can contribute to pain response (By similarity). Plays a role in the generation of resolution phase interaction products (resolvins) during both sterile and infectious inflammation (By similarity). Metabolizes docosahexaenoate (DHA, C22:6(n-3)) to 17R-HDHA, a precursor of the D-series resolvins (RvDs) (By similarity). As a component of the biosynthetic pathway of E-series resolvins (RvEs), converts eicosapentaenoate (EPA, C20:5(n-3)) primarily to 18S-HEPE that is further metabolized by ALOX5 and LTA4H to generate 18S-RvE1 and 18S-RvE2 (By similarity). In vascular endothelial cells, converts docosapentaenoate (DPA, C22:5(n-3)) to 13R-HDPA, a precursor for 13-series resolvins (RvTs) shown to activate macrophage phagocytosis during bacterial infection (By similarity). In activated leukocytes, contributes to oxygenation of hydroxyeicosatetraenoates (HETE) to diHETES (5,15-diHETE and 5,11-diHETE) (By similarity). During neuroinflammation, plays a role in neuronal secretion of specialized preresolving mediators (SPMs) 15R-lipoxin A4 that regulates phagocytic microglia (By similarity). Can also use linoleate (LA, (9Z,12Z)-octadecadienoate, C18:2(n-6)) as substrate and produce hydroxyoctadecadienoates (HODEs) in a regio- and stereospecific manner, being (9R)-HODE ((9R)-hydroxy-(10E,12Z)-octadecadienoate) and (13S)-HODE ((13S)-hydroxy-(9Z,11E)-octadecadienoate) its major products (PubMed:9448728).
  Evidence for the pathway: by similarity
